pathway: Carbohydrates

ModelSEED model template for archaea, version 6. Each reaction is followed by the functional roles that bring it into a model.

NADH + H2O2 + H+ => 2 H2O + NAD (rxn00066; conditional)
  requires: NADH peroxidase (EC 1.11.1.1) OR (Alkyl hydroperoxide reductase protein F AND Alkyl hydroperoxide reductase protein F (EC 1.6.4.-) AND Alkyl hydroperoxide reductase protein C (EC 1.11.1.15))
NAD + D-glucitol 6-phosphate <=> NADH + H+ + D-fructose-6-phosphate (rxn00546; conditional)
  requires: Mannitol-1-phosphate 5-dehydrogenase (EC 1.1.1.17)
PPi + D-fructose-6-phosphate <=> Phosphate + H+ + D-fructose-1,6-bisphosphate (rxn00551; conditional)
  requires: Pyrophosphate--fructose 6-phosphate 1-phosphotransferase, beta subunit (EC 2.7.1.90) OR Pyrophosphate--fructose 6-phosphate 1-phosphotransferase, alpha subunit (EC 2.7.1.90)
ATP + CoA + Propionate => PPi + AMP + H+ + Propionyl-CoA (rxn00674; conditional)
  requires: Propionate--CoA ligase (EC 6.2.1.17)
Phosphoenolpyruvate + Glycerone => Pyruvate + Glycerone-phosphate (rxn00745; conditional)
  requires: DHA-specific phosphocarrier protein HPr AND Phosphoenolpyruvate-dihydroxyacetone phosphotransferase (EC 2.7.1.121), dihydroxyacetone binding subunit DhaK AND DHA-specific EI component AND Phosphotransferase system, phosphocarrier protein HPr AND DHA-specific IIA component AND Phosphoenolpyruvate-dihydroxyacetone phosphotransferase (EC 2.7.1.121), ADP-binding subunit DhaL AND Phosphoenolpyruvate-dihydroxyacetone phosphotransferase (EC 2.7.1.121), subunit DhaM
Pyruvate + H+ => CO2 + Acetaldehyde (rxn00168; conditional)
  requires: Pyruvate decarboxylase (EC 4.1.1.1)
NAD + CoA + ACTN <=> NADH + Acetyl-CoA + H+ + Acetaldehyde (rxn09953; conditional)
  requires: Acetoin dehydrogenase E1 component beta-subunit (EC 1.2.4.-) AND Acetoin dehydrogenase E1 component alpha-subunit (EC 1.2.4.-) AND Acetoin dehydrogenase E1 component beta-subunit (EC 2.3.1.190) AND Acetoin dehydrogenase E1 component alpha-subunit (EC 2.3.1.190)
H2O + 1,3-Bisphospho-D-glycerate => Phosphate + H+ + 3-Phosphoglycerate (rxn01103; conditional)
  requires: Acylphosphate phosphohydrolase (EC 3.6.1.7), putative OR Acylphosphate phosphohydrolase (EC 3.6.1.7)
NAD + Dihydrolipoamide <=> NADH + H+ + Lipoamide (rxn01241; conditional)
  requires: Dihydrolipoamide dehydrogenase of branched-chain alpha-keto acid dehydrogenase (EC 1.8.1.4) OR Dihydrolipoamide dehydrogenase (EC 1.8.1.4) OR Dihydrolipoamide dehydrogenase of 2-oxoglutarate dehydrogenase (EC 1.8.1.4) OR Dihydrolipoamide dehydrogenase of pyruvate dehydrogenase complex (EC 1.8.1.4) OR Dihydrolipoamide dehydrogenase of acetoin dehydrogenase (EC 1.8.1.4) OR Putative Dihydrolipoamide dehydrogenase (EC 1.8.1.4)
H2O + Brachiose => 2 D-Glucose (rxn01259; conditional)
  requires: Oligo-1,6-glucosidase (EC 3.2.1.10)
D-Glucose <=> D-Fructose (rxn00223; conditional)
  requires: Xylose isomerase (EC 5.3.1.5)
ATP + D-Fructose => ADP + H+ + D-fructose-6-phosphate (rxn00547; conditional)
  requires: Fructokinase (EC 2.7.1.4)
NAD + 3-Hydroxyisobutyrate <=> NADH + H+ + 3-Oxo-2-methylpropanoate (rxn01480; conditional)
  requires: 3-hydroxyisobutyrate dehydrogenase (EC 1.1.1.31)
NADP + 1,2-Propanediol <=> NADPH + H+ + Lactaldehyde (rxn01879; conditional)
  requires: Putative iron-containing NADPH-dependent propanol dehydrogenase
O2 + 2 Isobutyryl-CoA => 2 H2O + 2 Methacrylyl-CoA (rxn01923; conditional)
  requires: Butyryl-CoA dehydrogenase (EC 1.3.99.2)
H+ + ALCTT => CO2 + ACTN (rxn02113; conditional)
O2 + 2 2-Methylbutyryl-CoA => 2 H2O + 2 Tiglyl-CoA (rxn02268; conditional)
  requires: Acyl-CoA dehydrogenase, short-chain specific (EC 1.3.99.2) OR Butyryl-CoA dehydrogenase (EC 1.3.99.2)
NAD + (S,S)-2,3-Butanediol <=> NADH + H+ + (S)-Acetoin (rxn02632; conditional)
  requires: 2,3-butanediol dehydrogenase, R-alcohol forming, (R)- and (S)-acetoin-specific (EC 1.1.1.4) OR 2,3-butanediol dehydrogenase, S-alcohol forming, (S)-acetoin-specific (EC 1.1.1.76)
ATP + DKH => ADP + H+ + DKHP (rxn03932; conditional)
  requires: 5-deoxy-glucuronate isomerase (EC 5.3.1.-) OR 5-keto-2-deoxygluconokinase (EC 2.7.1.92)
NAD + L-Idonate <=> NADH + H+ + 5-Dehydrogluconate (rxn03953; conditional)
  requires: L-idonate 5-dehydrogenase (EC 1.1.1.264)
NADP + L-Idonate <=> NADPH + H+ + 5-Dehydrogluconate (rxn03954; conditional)
  requires: L-idonate 5-dehydrogenase (EC 1.1.1.264)
NADP + GLCN <=> NADPH + H+ + 5-Dehydrogluconate (rxn01278; conditional)
  requires: 5-keto-D-gluconate 5-reductase (EC 1.1.1.69)
Phosphoenolpyruvate [cytosol] + N-Acetyl-D-glucosamine [extracellular] <=> Pyruvate [cytosol] + N-Acetyl-D-glucosamine 6-phosphate [cytosol] (rxn05485; conditional)
  requires: Phosphoenolpyruvate-protein phosphotransferase of PTS system (EC 2.7.3.9) AND Phosphocarrier protein of PTS system AND PTS system, N-acetylglucosamine-specific IIB component (EC 2.7.1.69) AND PTS system, N-acetylglucosamine-specific IIC component (EC 2.7.1.69)
Phosphoenolpyruvate [cytosol] + Dulcose [extracellular] <=> Pyruvate [cytosol] + Galactitol 1-phosphate [cytosol] (rxn05567; conditional)
  requires: Phosphoenolpyruvate-protein phosphotransferase of PTS system (EC 2.7.3.9) AND PTS system, galactitol-specific IIA component (EC 2.7.1.69) AND PTS system, galactitol-specific IIB component (EC 2.7.1.69) AND PTS system, galactitol-specific IIC component (EC 2.7.1.69) AND Phosphocarrier protein of PTS system AND PTS system, galactitol-specific IIC component AND PTS system, galactitol-specific IIA component (EC 2.7.1.200) AND PTS system, galactitol-specific IIB component (EC 2.7.1.200) AND galactitol PTS, EIIB( EC:2.7.1.69 )
TPP + ALCTT <=> Pyruvate + 2-Hydroxyethyl-ThPP (rxn02185; conditional)
2-Oxobutyrate + 2-Hydroxyethyl-ThPP <=> TPP + 2-Aceto-2-hydroxybutanoate (rxn03194; conditional)
Phosphoenolpyruvate [cytosol] + Ursin [extracellular] => Pyruvate [cytosol] + Arbutin-6P [cytosol] (rxn05501; conditional)
  requires: PTS system, beta-glucoside-specific IIB component (EC 2.7.1.69) AND PTS system, beta-glucoside-specific IIC component (EC 2.7.1.69) AND Phosphocarrier protein of PTS system AND Phosphoenolpyruvate-protein phosphotransferase of PTS system (EC 2.7.3.9) AND PTS system, beta-glucoside-specific IIA component (EC 2.7.1.69) AND PTS system, arbutin-, cellobiose-, and salicin-specific IIBC component (EC 2.7.1.69) AND PTS system, arbutin-, cellobiose-, and salicin-specific IIC component AND PTS system, arbutin-, cellobiose-, and salicin-specific IIB component AND PTS system, arbutin-like IIBC component
Phosphoenolpyruvate [cytosol] + CELB [extracellular] <=> Pyruvate [cytosol] + cellobiose 6-phoshate [cytosol] (rxn05518; conditional)
  requires: PTS system, cellobiose-specific IIC component (EC 2.7.1.69) AND PTS system, cellobiose-specific IIA component (EC 2.7.1.69) AND PTS system, arbutin-, cellobiose-, and salicin-specific IIBC component (EC 2.7.1.69) AND PTS system, arbutin-, cellobiose-, and salicin-specific IIC component AND PTS system, lactose/cellobiose-specific IIB component AND PTS system, lichenan-, cellobiose-specific IIA component (EC 2.7.1.69) AND PTS system, lichenan-, cellobiose-specific IIB component AND PTS system, arbutin-, cellobiose-, and salicin-specific IIB component AND PTS system, cellobiose-specific IIC component AND PTS system, lactose/cellobiose specific IIB subunit AND PTS system, cellobiose-specific IIB component (EC 2.7.1.69) AND PTS system, cellobiose-specific IIB component (EC 2.7.1.205) AND PTS system, cellobiose-specific IIA component (EC 2.7.1.205)
H2O + cellobiose 6-phoshate => D-Glucose + D-glucose-6-phosphate (rxn00608; conditional)
  requires: 6-phospho-beta-glucosidase (EC 3.2.1.86)
NADP + D-glucose-6-phosphate => NADPH + H+ + 6-phospho-D-glucono-1-5-lactone (rxn00604; conditional)
  requires: Glucose-6-phosphate 1-dehydrogenase (EC 1.1.1.49)
Formate [extracellular] + H+ [extracellular] <=> Formate [cytosol] + H+ [cytosol] (rxn05559; universal)
  requires: formate/nitrite transporter family protein OR Formate efflux transporter (TC 2.A.44 family) OR Formate efflux transporter FocA
Phosphoenolpyruvate [cytosol] + Salicin [extracellular] => Pyruvate [cytosol] + Salicin-6P [cytosol] (rxn05647; conditional)
  requires: PTS system, beta-glucoside-specific IIB component (EC 2.7.1.69) AND PTS system, beta-glucoside-specific IIC component (EC 2.7.1.69) AND Phosphocarrier protein of PTS system AND Phosphoenolpyruvate-protein phosphotransferase of PTS system (EC 2.7.3.9) AND PTS system, beta-glucoside-specific IIA component (EC 2.7.1.69) AND PTS system, arbutin-, cellobiose-, and salicin-specific IIBC component (EC 2.7.1.69) AND PTS system, arbutin-, cellobiose-, and salicin-specific IIC component AND PTS system, arbutin-, cellobiose-, and salicin-specific IIB component
NADH + H+ + (2E)-Hexadecenoyl-CoA => NAD + Palmitoyl-CoA (rxn05732; conditional)
  requires: Acyl-CoA dehydrogenase, short-chain specific (EC 1.3.99.2)
H2O + NAD + Aminoacetaldehyde => NADH + Glycine + 2 H+ (rxn05735; conditional)
  requires: Aldehyde dehydrogenase (EC 1.2.1.3)
CO2 + H+ + Succinyl-CoA + Reducedferredoxin => CoA + 2-Oxoglutarate + Oxidizedferredoxin (rxn05939; conditional)
2-Oxoglutarate [extracellular] + H+ [extracellular] <=> 2-Oxoglutarate [cytosol] + H+ [cytosol] (rxn05493; conditional)
  requires: 2-oxoglutarate/malate translocator OR Alpha-ketoglutarate permease OR alpha-ketoglutarate transporter, MFS superfamily OR alpha-ketoglutarate permease, putative
NADH + H+ + Ubiquinone-8 => NAD + Ubiquinol-8 (rxn08975; conditional)
  requires: NADH dehydrogenase (EC 1.6.99.3) OR NADH dehydrogenase, subunit 5 OR Quinone oxidoreductase (EC 1.6.5.5) OR putative quinone oxidoreductase( EC:1.6.5.5 ) OR quinone oxidoreductase ( NADPH:quinone reductase) (EC 1.1.1.-) OR quinone oxidoreductase OR Putative oxidoreductase SMc00968 OR Probable NADPH quinone oxidoreductase FadB4 OR Putative oxidoreductase YncB OR NADPH:quinone reductase
NADH + H+ + 2-Demethylmenaquinone 8 => NAD + 2-Demethylmenaquinol 8 (rxn08976; conditional)
  requires: NADH dehydrogenase (EC 1.6.99.3) OR NADH dehydrogenase, subunit 5
Glycerol-3-phosphate + 2-Demethylmenaquinone 8 => Glycerone-phosphate + 2-Demethylmenaquinol 8 (rxn08558; conditional)
  requires: Aerobic glycerol-3-phosphate dehydrogenase (EC 1.1.5.3) OR (Anaerobic glycerol-3-phosphate dehydrogenase subunit A (EC 1.1.5.3) AND Anaerobic glycerol-3-phosphate dehydrogenase subunit B (EC 1.1.5.3))
Glycerol-3-phosphate + Menaquinone 8 => Glycerone-phosphate + Menaquinol 8 (rxn08557; conditional)
  requires: Aerobic glycerol-3-phosphate dehydrogenase (EC 1.1.5.3) OR (Anaerobic glycerol-3-phosphate dehydrogenase subunit A (EC 1.1.5.3) AND Anaerobic glycerol-3-phosphate dehydrogenase subunit B (EC 1.1.5.3))
Glycolate + Menaquinone 8 => Glyoxalate + Menaquinol 8 (rxn08656; conditional)
  requires: Glycolate dehydrogenase (EC 1.1.99.14), subunit GlcD AND Glycolate dehydrogenase (EC 1.1.99.14), FAD-binding subunit GlcE AND Glycolate dehydrogenase (EC 1.1.99.14), iron-sulfur subunit GlcF
H+ [extracellular] + Glycolate [extracellular] <=> H+ [cytosol] + Glycolate [cytosol] (rxn05470; conditional)
  requires: Glycolate permease
Glycolate + Ubiquinone-8 => Glyoxalate + Ubiquinol-8 (rxn08655; conditional)
  requires: Glycolate dehydrogenase (EC 1.1.99.14), subunit GlcD AND Glycolate dehydrogenase (EC 1.1.99.14), FAD-binding subunit GlcE AND Glycolate dehydrogenase (EC 1.1.99.14), iron-sulfur subunit GlcF
H2O + NAD + Glyoxalate <=> NADH + 2 H+ + Oxalate (rxn05734; conditional)
  requires: Aldehyde dehydrogenase (EC 1.2.1.3)
H2O + alpha-Methyl-D-glucoside <=> D-Glucose + Methanol (rxn09978; conditional)
  requires: Beta-glucosidase (EC 3.2.1.21)
H2O [cytosol] + ATP [cytosol] + D-Glucose [extracellular] => ADP [cytosol] + Phosphate [cytosol] + D-Glucose [cytosol] + H+ [cytosol] (rxn05147; conditional)
  requires: (Multiple sugar ABC transporter, substrate-binding protein AND Multiple sugar ABC transporter, membrane-spanning permease protein MsmG AND Multiple sugar ABC transporter, membrane-spanning permease protein MsmF AND ABC transport protein, ATP-binding component AND ABC sugar transporter, periplasmic ligand binding protein AND ABC sugar transporter, ATP-binding subunit AND ABC sugar transporter, ATP-binding component AND Multiple sugar ABC transporter, ATP-binding protein) OR (Glucose ABC transporter, ATP-binding subunit (EC 3.6.3.-) AND Glucose ABC transporter, substrate-binding component AND Glucose ABC transporter, ATP-binding component AND Glucose ABC transporter, permease component AND Glucose ABC transporter, substrate-binding protein)
Maltose + Amylotriose <=> D-Glucose + Maltotetraose (rxn08126; conditional)
  requires: 4-alpha-glucanotransferase (amylomaltase) (EC 2.4.1.25) OR 4-alpha-glucanotransferase (EC 2.4.1.25) OR 4-alpha-glucanotransferase MgtA (EC 2.4.1.25)
Maltose + Maltotetraose <=> D-Glucose + Maltopentaose (rxn08127; conditional)
  requires: 4-alpha-glucanotransferase (amylomaltase) (EC 2.4.1.25) OR 4-alpha-glucanotransferase (EC 2.4.1.25) OR 4-alpha-glucanotransferase MgtA (EC 2.4.1.25)
Maltose + Maltopentaose <=> D-Glucose + Maltohexaose (rxn08128; conditional)
  requires: 4-alpha-glucanotransferase (amylomaltase) (EC 2.4.1.25) OR 4-alpha-glucanotransferase (EC 2.4.1.25) OR 4-alpha-glucanotransferase MgtA (EC 2.4.1.25)
Maltose + Maltohexaose <=> D-Glucose + Maltoheptaose (rxn08129; conditional)
  requires: 4-alpha-glucanotransferase (amylomaltase) (EC 2.4.1.25)
H2O + Maltoheptaose <=> D-Glucose + Maltohexaose (rxn08936; conditional)
  requires: Oligo-1,6-glucosidase (EC 3.2.1.10)
H2O + Maltohexaose <=> D-Glucose + Maltopentaose (rxn08935; conditional)
  requires: Maltodextrin glucosidase (EC 3.2.1.20)
H2O + Maltopentaose <=> D-Glucose + Maltotetraose (rxn08934; conditional)
  requires: Maltodextrin glucosidase (EC 3.2.1.20)
H2O + Maltotetraose <=> D-Glucose + Amylotriose (rxn08933; conditional)
  requires: Oligo-1,6-glucosidase (EC 3.2.1.10)
H2O [cytosol] + ATP [cytosol] + Amylotriose [extracellular] => ADP [cytosol] + Phosphate [cytosol] + H+ [cytosol] + Amylotriose [cytosol] (rxn05608; conditional)
  requires: Maltoporin (maltose/maltodextrin high-affinity receptor, phage lambda receptor protein) AND Maltose/maltodextrin ABC transporter, substrate binding periplasmic protein MalE AND Maltose/maltodextrin ABC transporter, permease protein MalF AND Maltose/maltodextrin ABC transporter, permease protein MalG AND Maltose/maltodextrin transport ATP-binding protein MalK (EC 3.6.3.19)
H2O + Amylotriose <=> D-Glucose + Maltose (rxn05746; conditional)
  requires: Maltodextrin glucosidase (EC 3.2.1.20)
H2O [cytosol] + ATP [cytosol] + Maltose [extracellular] => ADP [cytosol] + Phosphate [cytosol] + H+ [cytosol] + Maltose [cytosol] (rxn05170; conditional)
  requires: (Maltose/maltodextrin ABC transporter, permease protein MalF AND Maltose/maltodextrin ABC transporter, permease protein MalG AND Maltoporin (maltose/maltodextrin high-affinity receptor, phage lambda receptor protein) AND Maltose/maltodextrin transport ATP-binding protein MalK (EC 3.6.3.19) AND Maltose/maltodextrin ABC transporter 2, permease protein MalF2 AND Maltose/maltodextrin ABC transporter, substrate binding periplasmic protein MalE AND Maltose/maltodextrin ABC transporter 2, permease protein MalG2 AND Maltose/maltodextrin transport ATP-binding protein MalK (EC 3.6.3.19); Multiple sugar ABC transporter, ATP-binding protein AND Maltose/maltodextrin ABC transporter 2, substrate binding periplasmic protein MalE2) OR Trehalose/maltose ABC transporter, substrate binding periplasmic protein OR (Maltodextrin ABC transporter, substrate-binding protein MdxE AND Maltodextrin ABC transporter, permease protein MdxG AND Maltodextrin ABC transporter, permease protein MdxF) OR (Multiple sugar ABC transporter, ATP-binding protein AND ABC transporter, permease protein 2 (cluster 1, maltose/g3p/polyamine/iron) AND Multiple sugar ABC transporter, membrane-spanning permease protein MsmG AND Multiple sugar ABC transporter, substrate-binding protein AND ABC transporter, permease protein 1 (cluster 1, maltose/g3p/polyamine/iron) AND Multiple sugar ABC transporter, membrane-spanning permease protein MsmF)
H2O + beta-Methylglucoside <=> D-Glucose + Methanol (rxn09979; conditional)
  requires: Beta-glucosidase (EC 3.2.1.21)
5 H2O + Dextrin => 6 D-Glucose (rxn09989; conditional)
  requires: Oligo-1,6-glucosidase (EC 3.2.1.10)
NADH + H+ + (2E)-Hexenoyl-CoA => NAD + Hexanoyl-CoA (rxn10010; conditional)
  requires: Acyl-CoA dehydrogenase, short-chain specific (EC 1.3.99.2)
NADH + H+ + (2E)-Octenoyl-CoA => NAD + Octanoyl-CoA (rxn10011; conditional)
  requires: Acyl-CoA dehydrogenase, short-chain specific (EC 1.3.99.2)
NADH + H+ + (2E)-Decenoyl-CoA => NAD + Decanoyl-CoA (rxn10012; conditional)
  requires: Acyl-CoA dehydrogenase, short-chain specific (EC 1.3.99.2)
NADH + H+ + (2E)-Dodecenoyl-CoA => NAD + Lauroyl-CoA (rxn10013; conditional)
  requires: Acyl-CoA dehydrogenase, short-chain specific (EC 1.3.99.2)
NADH + H+ + (2E)-Tetradecenoyl-CoA => NAD + Myristoyl-CoA (rxn10014; conditional)
  requires: Acyl-CoA dehydrogenase, short-chain specific (EC 1.3.99.2)
Succinate [extracellular] + 3 H+ [extracellular] <=> Succinate [cytosol] + 3 H+ [cytosol] (rxn10157; conditional)
  requires: (C4-dicarboxylate transporter DcuB AND C4-dicarboxylate transporter DcuA) OR (Anaerobic C4-dicarboxylate transporter DcuB AND Anaerobic C4-dicarboxylate transporter DcuA)
Phosphoenolpyruvate [cytosol] + LACT [extracellular] => Pyruvate [cytosol] + Lactose-6-phosphate [cytosol] (rxn10865; conditional)
  requires: PTS system, lactose-specific IIA component (EC 2.7.1.69) AND PTS system, lactose/cellobiose-specific IIB component AND PTS system, lactose-specific IIB component (EC 2.7.1.69) AND PTS system, lactose-specific IIA component (EC 2.7.1.207) AND PTS system, lactose-specific IIC component (EC 2.7.1.69) AND PTS system, lactose-specific IIB component (EC 2.7.1.207) AND PTS system, lactose/cellobiose specific IIB subunit AND PTS system, lactose-specific IIC component
Ubiquinone-8 + tricarballylate <=> cis-Aconitate + Ubiquinol-8 (rxn12500; conditional)
  requires: TcuA: flavoprotein used to oxidize tricarballylate to cis-aconitate AND TcuB: works with TcuA to oxidize tricarballylate to cis-aconitate
H2O + Glucose-1-phosphate => Phosphate + D-Glucose (rxn00221; conditional)
  requires: Glucose-1-phosphatase (EC 3.1.3.10) OR alpha-D-glucose 1-phosphate phosphatase YihX (EC 3.1.3.10) OR methylphosphothioglycerate phosphatase (EC 3.1.3.14) OR Glucose-1-phosphatase precursor (EC 3.1.3.10)
Citrate => Acetate + Oxaloacetate (rxn00265; conditional)
  requires: (Citrate lyase beta chain (EC 4.1.3.6) AND Citrate lyase alpha chain (EC 4.1.3.6) AND Citrate lyase gamma chain, acyl carrier protein (EC 4.1.3.6)) OR Citrate lyase gamma chain, acyl carrier protein
L-Malate + Menaquinone 8 => Oxaloacetate + Menaquinol 8 (rxn08901; conditional)
  requires: Malate:quinone oxidoreductase (EC 1.1.5.4)
NADH + H+ + Menaquinone 8 => NAD + Menaquinol 8 (rxn08971; conditional)
  requires: NADH dehydrogenase (EC 1.6.99.3) OR NADH dehydrogenase, subunit 5
UDP-glucose + D-glucose-6-phosphate <=> UDP + Trehalose 6-phosphate (rxn00605; conditional)
  requires: Alpha,alpha-trehalose-phosphate synthase [UDP-forming] (EC 2.4.1.15) OR Trehalose-6-phosphate synthase (EC 2.4.1.15)
Phosphate + Trehalose 6-phosphate <=> D-glucose-6-phosphate + beta-D-Glucose 1-phosphate (rxn04020; conditional)
  requires: Trehalose 6-phosphate phosphorylase (EC 2.4.1.216)
Inositol 1-phosphate <=> D-glucose-6-phosphate (rxn00609; conditional)
  requires: Inositol-1-phosphate synthase (EC 5.5.1.4)
Glycerol => H2O + Lactaldehyde (rxn00769; conditional)
H2O [cytosol] + ATP [cytosol] + Glycerol-3-phosphate [extracellular] => ADP [cytosol] + Phosphate [cytosol] + H+ [cytosol] + Glycerol-3-phosphate [cytosol] (rxn05158; conditional)
  requires: Glycerol-3-phosphate ABC transporter, permease protein UgpE (TC 3.A.1.1.3) AND SN-glycerol-3-phosphate transport system permease protein UgpA (TC 3.A.1.1.3) AND SN-glycerol-3-phosphate transport ATP-binding protein UgpC (TC 3.A.1.1.3) AND Glycerol-3-phosphate ABC transporter, substrate-binding protein GlpV AND SN-glycerol-3-phosphate transport system permease protein UgpE (TC 3.A.1.1.3) AND Glycerol-3-phosphate ABC transporter, permease protein GlpP AND Glycerol-3-phosphate ABC transporter, ATP-binding protein GlpT AND Glycerol-3-phosphate ABC transporter, ATP-binding protein GlpS AND Glycerol-3-phosphate ABC transporter, permease protein GlpQ AND Glycerol-3-phosphate ABC transporter, periplasmic glycerol-3-phosphate-binding protein (TC 3.A.1.1.3) AND Glycerol-3-phosphate ABC transporter, substrate-binding protein UgpB AND Glycerol-3-phosphate ABC transporter, permease protein UgpA (TC 3.A.1.1.3) AND Glycerol-3-phosphate ABC transporter, ATP-binding protein UgpC (TC 3.A.1.1.3)
H+ [extracellular] + Glycerol-3-phosphate [extracellular] <=> H+ [cytosol] + Glycerol-3-phosphate [cytosol] (rxn05578; conditional)
  requires: Glycerol-3-phosphate transporter
Glycerol-3-phosphate + Ubiquinone-8 => Glycerone-phosphate + Ubiquinol-8 (rxn08556; conditional)
  requires: Anaerobic glycerol-3-phosphate dehydrogenase subunit B (EC 1.1.5.3) AND Anaerobic glycerol-3-phosphate dehydrogenase subunit A (EC 1.1.5.3) AND Aerobic glycerol-3-phosphate dehydrogenase (EC 1.1.5.3) AND Anaerobic glycerol-3-phosphate dehydrogenase subunit C (EC 1.1.5.3)
H2O [cytosol] + ATP [cytosol] + D-Ribose [extracellular] => ADP [cytosol] + Phosphate [cytosol] + H+ [cytosol] + D-Ribose [cytosol] (rxn05160; conditional)
  requires: Putative ribose uptake protein RbsU, GRP transporter family (TC 2.A.7.5) AND Ribose ABC transporter, permease protein RbsC (TC 3.A.1.2.1) AND Ribose ABC transport system, high affinity permease RbsD (TC 3.A.1.2.1) AND Ribose ABC transport system, permease protein RbsC (TC 3.A.1.2.1) AND Ribose ABC transport system, periplasmic ribose-binding protein RbsB (TC 3.A.1.2.1) AND Ribose ABC transporter, substrate-binding protein RbsB (TC 3.A.1.2.1) AND Ribose ABC transporter, ATP-binding protein RbsA (TC 3.A.1.2.1) AND D-ribose pyranase (EC 5.4.99.62) AND Ribose ABC transport system, ATP-binding protein RbsA (TC 3.A.1.2.1)
H2O [cytosol] + ATP [cytosol] + D-Ribose [cytosol] => ADP [cytosol] + Phosphate [cytosol] + H+ [cytosol] + D-Ribose [extracellular] (rxn05644; conditional)
  requires: Ribose ABC transport system, ATP-binding protein RbsA (TC 3.A.1.2.1) AND Ribose ABC transport system, periplasmic ribose-binding protein RbsB (TC 3.A.1.2.1) AND Ribose ABC transport system, permease protein RbsC (TC 3.A.1.2.1) AND Ribose ABC transport system, high affinity permease RbsD (TC 3.A.1.2.1)
H+ [extracellular] + Cytidine [extracellular] <=> H+ [cytosol] + Cytidine [cytosol] (rxn05198; conditional)
  requires: Nucleoside permease NupC OR Nucleoside permease nupG OR Nucleoside:H+ symporter:Major facilitator superfamily MFS_1 OR Nucleoside:H+ symporter:Major facilitator superfamily OR nucleoside:H+ symporter
H+ [extracellular] + Uridine [extracellular] <=> H+ [cytosol] + Uridine [cytosol] (rxn05199; conditional)
  requires: Nucleoside permease NupC OR Nucleoside permease nupG OR Nucleoside:H+ symporter:Major facilitator superfamily MFS_1 OR Nucleoside:H+ symporter:Major facilitator superfamily OR nucleoside:H+ symporter
H+ [extracellular] + Thymidine [extracellular] <=> H+ [cytosol] + Thymidine [cytosol] (rxn05200; conditional)
  requires: Nucleoside permease NupC OR Nucleoside permease nupG OR Nucleoside:H+ symporter:Major facilitator superfamily MFS_1 OR Nucleoside:H+ symporter:Major facilitator superfamily OR nucleoside:H+ symporter
H+ [extracellular] + Deoxycytidine [extracellular] <=> H+ [cytosol] + Deoxycytidine [cytosol] (rxn05205; conditional)
  requires: Nucleoside permease NupC OR Nucleoside permease nupG OR Na+ dependent nucleoside transporter NupC
L-Malate [extracellular] + Na+ [extracellular] <=> L-Malate [cytosol] + Na+ [cytosol] (rxn05207; conditional)
  requires: Malate Na(+) symporter OR 2-oxoglutarate/malate translocator
H+ [cytosol] + L-Malate [cytosol] + D-Lactate [extracellular] + Na+ [extracellular] <=> H+ [extracellular] + L-Malate [extracellular] + D-Lactate [cytosol] + Na+ [cytosol] (rxn05208; conditional)
  requires: Malate Na(+) symporter
2 H+ [extracellular] + L-Malate [extracellular] + L-Lactate [cytosol] + Na+ [cytosol] <=> 2 H+ [cytosol] + L-Malate [cytosol] + L-Lactate [extracellular] + Na+ [extracellular] (rxn05604; conditional)
  requires: Malate Na(+) symporter
H+ [extracellular] + L-Lactate [extracellular] <=> H+ [cytosol] + L-Lactate [cytosol] (rxn05602; conditional)
  requires: L-lactate permease
Ca2+ [extracellular] + H+ [extracellular] + Citrate [extracellular] <=> Ca2+ [cytosol] + H+ [cytosol] + Citrate [cytosol] (rxn05213; conditional)
  requires: Ca(2+) Citrate symporter (TC 2.A.11.1.2)
H+ [extracellular] + Citrate [extracellular] + Mg [extracellular] <=> H+ [cytosol] + Citrate [cytosol] + Mg [cytosol] (rxn05214; conditional)
  requires: Mg(2+) Citrate transporter (TC 2.A.11.1.1)
H+ [extracellular] + Mg [extracellular] + Isocitrate [extracellular] <=> H+ [cytosol] + Mg [cytosol] + Isocitrate [cytosol] (rxn05589; conditional)
  requires: Mg(2+) Citrate transporter (TC 2.A.11.1.1)
H+ [extracellular] + Inosine [extracellular] <=> H+ [cytosol] + Inosine [cytosol] (rxn05316; conditional)
  requires: Nucleoside permease NupC OR Nucleoside permease nupG OR Nucleoside:H+ symporter:Major facilitator superfamily MFS_1 OR Nucleoside:H+ symporter:Major facilitator superfamily OR nucleoside:H+ symporter
H+ [extracellular] + Deoxyadenosine [extracellular] <=> H+ [cytosol] + Deoxyadenosine [cytosol] (rxn05317; conditional)
  requires: Nucleoside permease nupG OR (Nucleoside permease nupG AND Nucleoside permease NupC) OR Nucleoside:H+ symporter:Major facilitator superfamily MFS_1 OR Nucleoside:H+ symporter:Major facilitator superfamily OR nucleoside:H+ symporter
H+ [extracellular] + Adenosine [extracellular] <=> H+ [cytosol] + Adenosine [cytosol] (rxn05318; conditional)
  requires: Nucleoside permease NupC OR Nucleoside permease nupG
H2O [cytosol] + ATP [cytosol] + Thyminose [extracellular] => ADP [cytosol] + Phosphate [cytosol] + H+ [cytosol] + Thyminose [cytosol] (rxn05549; conditional)
  requires: Ribose ABC transport system, ATP-binding protein RbsA (TC 3.A.1.2.1) AND Ribose ABC transport system, periplasmic ribose-binding protein RbsB (TC 3.A.1.2.1) AND Ribose ABC transport system, permease protein RbsC (TC 3.A.1.2.1) AND Ribose ABC transport system, high affinity permease RbsD (TC 3.A.1.2.1)
H+ [extracellular] + Aminoethanol [extracellular] <=> H+ [cytosol] + Aminoethanol [cytosol] (rxn05551; conditional)
  requires: Ethanolamine permease
2 Phosphate [cytosol] + D-glucose-6-phosphate [extracellular] <=> 2 Phosphate [extracellular] + D-glucose-6-phosphate [cytosol] (rxn05563; conditional)
  requires: Hexose phosphate transport protein UhpT
H2O + Arbutin-6P <=> D-glucose-6-phosphate + Quinol (rxn08025; conditional)
  requires: 6-phospho-beta-glucosidase (EC 3.2.1.86)
H+ [extracellular] + D-Mucic acid [extracellular] <=> H+ [cytosol] + D-Mucic acid [cytosol] (rxn05565; conditional)
  requires: D-glucarate permease OR D-galactarate permease
H+ [extracellular] + GLCN [extracellular] <=> H+ [cytosol] + GLCN [cytosol] (rxn05571; conditional)
  requires: L-idonate, D-gluconate, 5-keto-D-gluconate transporter OR High-affinity gluconate transporter GntT OR Gluconate permease, Bsu4004 homolog OR Gluconate permease
H+ [extracellular] + D-Glucarate [extracellular] <=> H+ [cytosol] + D-Glucarate [cytosol] (rxn05572; conditional)
  requires: D-glucarate permease OR D-glucarate transporter
Glycerol [cytosol] <=> Glycerol [extracellular] (rxn05581; conditional)
  requires: Glycerol uptake facilitator protein
H+ [extracellular] + L-Inositol [extracellular] <=> H+ [cytosol] + L-Inositol [cytosol] (rxn05593; conditional)
  requires: Major myo-inositol transporter IolT OR Minor myo-inositol transporter IolF
H+ [extracellular] + L-Malate [extracellular] <=> H+ [cytosol] + L-Malate [cytosol] (rxn05605; conditional)
  requires: Anaerobic C4-dicarboxylate transporter DcuB OR C4-dicarboxylate transport protein OR 2-oxoglutarate/malate translocator OR L-malate or citrate/H+ symporter CimH (TC 2.A.24.2.4) OR Anaerobic C4-dicarboxylate transporter DcuA
L-Malate + Ubiquinone-8 => Oxaloacetate + Ubiquinol-8 (rxn08900; conditional)
  requires: Malate:quinone oxidoreductase (EC 1.1.5.4)
H+ [extracellular] + Melibiose [extracellular] <=> H+ [cytosol] + Melibiose [cytosol] (rxn05612; conditional)
  requires: Melibiose carrier protein, Na+/melibiose symporter
H+ [extracellular] + L-Rhamnose [extracellular] <=> H+ [cytosol] + L-Rhamnose [cytosol] (rxn05646; conditional)
  requires: L-rhamnose-proton symporter
H+ [extracellular] + Sorbitol [extracellular] <=> H+ [cytosol] + Sorbitol [cytosol] (rxn05648; conditional)
  requires: Glucitol/sorbitol-specific transport protein gutA
H+ [extracellular] + 2-keto-3-deoxygluconate [extracellular] <=> H+ [cytosol] + 2-keto-3-deoxygluconate [cytosol] (rxn05681; conditional)
  requires: 2-keto-3-deoxygluconate permease (KDG permease)
Phosphate + Glycogen <=> Glucose-1-phosphate + glycogen(n-1) (rxn05740; conditional)
  requires: Glycogen phosphorylase (EC 2.4.1.1)
ADPglucose + glycogen(n-1) <=> ADP + Glycogen (rxn08615; conditional)
  requires: Glycogen synthase, ADP-glucose transglucosylase (EC 2.4.1.21)
Glycolate + 2-Demethylmenaquinone 8 => Glyoxalate + 2-Demethylmenaquinol 8 (rxn08657; conditional)
  requires: Glycolate dehydrogenase (EC 1.1.99.14), subunit GlcD AND Glycolate dehydrogenase (EC 1.1.99.14), FAD-binding subunit GlcE AND Glycolate dehydrogenase (EC 1.1.99.14), iron-sulfur subunit GlcF
D-Lactate + Ubiquinone-8 => Pyruvate + Ubiquinol-8 (rxn08783; conditional)
  requires: D-lactate dehydrogenase (EC 1.1.1.28)
Phosphate + Maltopentaose <=> Glucose-1-phosphate + Maltotetraose (rxn08941; conditional)
  requires: Maltodextrin phosphorylase (EC 2.4.1.1) OR Glycogen phosphorylase (EC 2.4.1.1)
Phosphate + Maltohexaose <=> Glucose-1-phosphate + Maltopentaose (rxn08942; conditional)
  requires: Maltodextrin phosphorylase (EC 2.4.1.1) OR Glycogen phosphorylase (EC 2.4.1.1)
Phosphate + Maltoheptaose <=> Glucose-1-phosphate + Maltohexaose (rxn08943; conditional)
  requires: Maltodextrin phosphorylase (EC 2.4.1.1)
D-Gulitol [extracellular] <=> D-Gulitol [cytosol] (rxn09661; conditional)
  requires: Glucitol/sorbitol-specific transport protein gutA
H2O + Salicin-6P => D-glucose-6-phosphate + Saligenin (rxn09992; conditional)
  requires: 6-phospho-beta-glucosidase (EC 3.2.1.86)
L-Aspartate [extracellular] + 3 H+ [extracellular] <=> L-Aspartate [cytosol] + 3 H+ [cytosol] (rxn10155; conditional)
  requires: (C4-dicarboxylate transporter DcuB AND C4-dicarboxylate transporter DcuA) OR Anaerobic C4-dicarboxylate transporter DcuB OR Anaerobic C4-dicarboxylate transporter DcuA
2 Phosphate [cytosol] + L-Fucose 1-phosphate [extracellular] <=> 2 Phosphate [extracellular] + L-Fucose 1-phosphate [cytosol] (rxn10188; conditional)
  requires: Hexose phosphate transport protein UhpT
H+ + Malonate => CO2 + Acetate (rxn12206; conditional)
  requires: Malonate decarboxylase beta subunit AND Malonate decarboxylase alpha subunit AND Malonate decarboxylase gamma subunit AND Phosphoribosyl-dephospho-CoA transferase (EC 2.7.7.-) AND Malonate decarboxylase delta subunit
Malonate [extracellular] + Na+ [extracellular] <=> Malonate [cytosol] + Na+ [cytosol] (rxn12432; conditional)
  requires: Malonate transporter, MadM subunit AND Malonate transporter, MadL subunit